membrane-bound lytic murein transglycosylase D precursor (mltD, PA1812); also called dniR

Organism: Pseudomonas aeruginosa PAO1
Location: Unknown
General function: amino sugar metabolic process, cellular amino acid metabolic process, peptidoglycan metabolic process
Specific function: [protein-PII] uridylyltransferase activity, lytic transglycosylase activity

Gene Ontology
Component: Gram-negative-bacterium-type cell wall; membrane
Function: [protein-PII] uridylyltransferase activity; lytic transglycosylase activity
Process: amino sugar metabolic process; cellular amino acid metabolic process; peptidoglycan metabolic process